MNXR203015: reaction in the MetaNetX namespace

Reaction: L-arginyl-L-alpha-amino acid [side 1] = L-arginyl-L-alpha-amino acid [side 2]
Mass and charge balanced. Transport between compartments.
Compounds:
- L-arginyl-L-alpha-amino acid (MNXM146579; chebi:84315), C8H17N5O3*, charge 1, SMILES [*][C@H](NC(=O)[C@@H]([NH3+])CCCNC(N)=[NH2+])C(=O)[O-]

The same reaction in each source database:
- Rhea 79371: L-arginyl-L-alpha-amino acid(out) = L-arginyl-L-alpha-amino acid(in)
